Category: Dbl family Rho GEFs
Organism: Homo sapiens
Source: HGNC, mainclass

Members (72):
- ABR, AKAP13, ALS2, ALS2CL, ARHGEF1, ARHGEF10, ARHGEF10L, ARHGEF11, ARHGEF12, ARHGEF15, ARHGEF16, ARHGEF17, ARHGEF18, ARHGEF19, ARHGEF2, ARHGEF25, ARHGEF26, ARHGEF28, ARHGEF3, ARHGEF33, ARHGEF35, ARHGEF37, ARHGEF38, ARHGEF39, ARHGEF4, ARHGEF40, ARHGEF5, ARHGEF6, ARHGEF7, ARHGEF9, BCR, DNMBP, ECT2, ECT2L, FARP1, FARP2, FGD1, FGD2, FGD3, FGD4, FGD5, FGD6, ITSN1, ITSN2, KALRN, MCF2, MCF2L, MCF2L2, NET1, NGEF
- OBSCN, PLEKHG1, PLEKHG2, PLEKHG3, PLEKHG4, PLEKHG4B, PLEKHG5, PLEKHG6, PLEKHG7, PREX1, PREX2, RASGRF1, RASGRF2, SOS1, SOS2, SPATA13, TIAM1, TIAM2, TRIO, VAV1, VAV2, VAV3